Complex: AR-SRY complex
Species: Homo sapiens
Database: CORUM
Description: The interaction between the androgen receptor (AR) and SRY is mediated by a highly conserved zinc finger and HMG box DNA-binding domains (DBDs) and results in repression of AR transcriptional activity.
Functions: nucleus; regulation of DNA-templated transcription; response to testosterone; cellular response to steroid hormone stimulus
Disease: SRY represses endogenous PSA expression in prostate cancer cells.
Drugs: Using luciferase reporter gene experiments in CV-1 cells, it was shown that (the non-FDA approved drug) dihydrotestosterone (DHT) increases the activity of the AR-SRY complex (PMID: 11585838). However, SRY acts as repressor of the androgen receptor transactivation activity.
Cell line: in vitro
Purification: two hybrid; gst pull down
Reference: PMID 11585838

Subunits (2):
- AR (androgen receptor): Androgen receptor
- SRY (sex determining region Y): Sex-determining region Y protein
